Possible Homo sapiens genes, matched automatically to the figure's text: PARK7, RELA, HMOX1, TIMP1
Possible Mus musculus genes, matched automatically to the figure's text: Park7, Rela, Hmox1, Timp1

Caption: Schematic diagram depicting the possible relationship between ROS, NF-kB, and induction of MMP and TIMP following m-β-CoV-RSA59 infection. m-β-CoV-RSA59 induced the upregulation of Park7 (Parkinson's disease 7) in the brain of virus-infected mice compared with mock samples. Park7 is known to activate NADPH oxidase-dependant ROS production. In the downstream of the ROS pathway lies nuclear factor kappa B or NF-kB. m-β-CoV-RSA59 infection also upregulated the transcripts of RelA, a subunit of NF-kB. The transcription factor NF-kB can induce many inflammation-related genes, including MMPs. Additionally, m-β-CoV-RSA59 infection increased mRNAs of nuclear factor erythroid 2-related factor 2 (Nrf2) and its dependant heme oxygenase-1 (Hmox1) genes that are involved in the antioxidative pathway. The numbers indicate mRNA fold-change and its regulation (up or down) as detected in RT-qPCR in . Further, elevated levels of Timp1 provide for a host homeostatic mechanism to regulate the activities of upregulated MMPs.
Paper: Matrix metalloproteinases and tissue inhibitors of metalloproteinases in murine β-coronavirus-induced neuroinflammation. Sourodip Sengupta, et al. Virology. 2022 Jan;566:122-135. PMC8648396, F10
Pathway figure: Matrix metalloproteinases and tissue inhibitors of metalloproteinases in murine Beta-coronavirus-induced neuroinflammation
